Pathway figure: PI3K/Akt/mTOR signaling cascade
Paper: A critical evaluation of PI3K inhibition in Glioblastoma and Neuroblastoma therapy. Mike-Andrew Westhoff, et al. Mol Cell Ther. 2014;2:32. PMC4452069, F1
Automatic matches of the figure's words to Homo sapiens gene names (unchecked): PTEN, PDK1, MTOR

Caption: The PI3K/Akt/mTOR signaling cascade. Simplified schemata of the PI3K/Akt/mTOR signaling cascade. While indisputable involved at several levels, directly as well as indirectly with cell survival, other important functions of this signaling network are also highlighted here. Key molecules which have been implicated in cancer or have been selected as potential therapeutic targets are: 1. Receptor tyrosine kinases, such as EGFR, IGFR and ALK, often overexpressed or activated by mutations in many different cancers, including glioblastoma and neuroblastoma. These transmembrane proteins are apical of several interconnected signaling cascades. 2. PI3K, phosphatidylinositol 3'-OH kinase, a lipid kinase, predominately consisting of a p110 catalytic and a p85 regulatory subunit, of which the former has been found to be mutationally activated in certain cancers. 3. PTEN, phosphatidylinositol (3,4,5)-triphosphate [PtdIns(3,4,5)P 3] phosphatase and tensin homologue, is a phosphatase that counters PI3K-mediated phosphorylation and as such functions as a negative regulator of the PI3K/Akt/mTOR signaling cascade. It is among the most frequently inactivated, either by mutation or promoter methylation, proteins in cancer. 4. The serine/threonine kinase Akt, v-akt murine thymoma viral oncogene homologue (Protein Kinase B), is often considered the central downstream mediator of PI3K signaling, as it phosphorylates a diverse array of targets that are involved in all key functions of this pathway. 5. mTOR, mammalian target of Rapamycin, depending on its complex partners, can either be up- or downstream of Akt. It is frequently found to be associated with the process of autophagy, which depending on the context, can be either a survival strategy or a form of cell death. (modified from []).
